Pathway of acetate metabolism in G
Metabolic Profiling of Geobacter sulfurreducens during Industrial Bioprocess Scale-Up. Howbeer Muhamadali, et al. Appl Environ Microbiol. 2015 May;81(10):3288-3298. PMC4407208, F7

Pathway of acetate metabolism in G. sulfurreducens during growth on NBAF medium with fumarate as the electron acceptor and acetate as the electron donor. Acetate is transported into the cells (green arrow) via acetate permease (magenta protein channel). Imported acetate can be activated via one of the following two pathways: (i) the acetate kinase (EC 2.7.2.1) followed by the activity of phosphotransacetylase enzyme (EC 2.3.1.8) (purple arrows) producing acetyl-CoA which is directed toward pyruvate synthesis and subsequently into biomass and amino acid synthesis pathways, or (ii) acetate being oxidized through conversion of succinyl-CoA to succinate via the activity of succinyl-CoA:acetate CoA-transferase enzyme (EC 2.8.3.18), resulting in the production of acetyl-CoA (yellow arrows) which is directed toward the TCA cycle. The fumarate provided in the medium is taken up (green arrow) via the fumarate transporter proteins (C4-dicarboxylic acid transporter). Imported fumarate can either be (i) directed toward the TCA cycle (blue arrow), which operates as an open loop and ends with the formation of succinate and its excretion into the medium (red arrow), or (ii) reduced to succinate via the activity of inner membrane-bound FrdCAB enzyme (fumarate reductase activity) followed by its excretion into the medium (red arrow) (, , , ).
